Reaction catalysed:
- (E)-2-methylgeranyl diphosphate + H2O = 2-methylisoborneol + diphosphate
Rhea reactions: (E)-2-methylgeranyl diphosphate + H2O = 2-methylisoborneol + diphosphate (RHEA:32571)
Cofactors recorded on its proteins: Mg(2+) (5)

Swiss-Prot proteins (5 in 5 organisms):
- Saccharopolyspora erythraea (strain ATCC 11635 / DSM 40517 / JCM 4748 / NBRC 13426 / NCIMB 8594 / NRRL 2338): SACE_3722 (A4FG19)
- Streptomyces ambofaciens (strain ATCC 23877 / 3486 / DSM 40053 / JCM 4204 / NBRC 12836 / NRRL B-2516): SAM23877_0409 (A3KI17)
- Streptomyces coelicolor (strain ATCC BAA-471 / A3(2) / M145): SCO7700 (Q9F1Y6)
- Streptomyces griseus: Q9F1V8
- Streptomyces lasalocidi (Streptomyces lasaliensis): tpc (D3KYU2)

This is EC 4.2.3.118, 2-methylisoborneol synthase.
Other names: 2-MIB cyclase; MIB synthase
Class: Lyases (EC 4.-.-.-) > Carbon-oxygen lyases (EC 4.2.-.-) > Acting on phosphates (EC 4.2.3.-)
Comments:
- The product, 2-methylisoborneol, is a characteristc odiferous compound with a musty smell produced by soil microorganisms.
- Formerly EC 4.2.3.n14.
